Metformin (part 3 of 4)
Rattus norvegicus, Comparative Toxicogenomics Database, MeSH D008687

- Metformin inhibits the reaction [[[Streptozocin co-treated with Dietary Fats] affects autophagy] which results in decreased expression of SQSTM1 protein], in Kidney (PMID 33021114)
- Metformin inhibits the reaction [[[Streptozocin co-treated with Dietary Fats] affects autophagy] which results in decreased lipidation of MAP1LC3B protein], in Liver (PMID 33021114)
- Metformin inhibits the reaction [[[Streptozocin co-treated with Dietary Fats] affects autophagy] which results in decreased phosphorylation of PRKAB1 protein], in Liver (PMID 33021114)
- Metformin inhibits the reaction [[[Streptozocin co-treated with Dietary Fats] affects autophagy] which results in increased expression of ATG5 protein], in Kidney (PMID 33021114)
- Metformin inhibits the reaction [[[Streptozocin co-treated with Dietary Fats] affects autophagy] which results in increased expression of BECN1 protein], in Kidney (PMID 33021114)
- Metformin inhibits the reaction [[[Streptozocin co-treated with Dietary Fats] affects autophagy] which results in increased expression of SQSTM1 protein], in Liver (PMID 33021114)
- Metformin inhibits the reaction [[[Streptozocin co-treated with Dietary Fats] affects autophagy] which results in increased lipidation of MAP1LC3B protein], in Kidney (PMID 33021114)
- Metformin inhibits the reaction [[[Streptozocin co-treated with Dietary Fats] affects autophagy] which results in increased phosphorylation of PRKAB1 protein], in Kidney (PMID 33021114)
- Metformin results in decreased autophagy, in Hepatocytes, Cells, Cultured (PMID 16990266)
- Metformin inhibits the reaction [Glucose affects calcium ion homeostasis], in Heart, Myoblasts, Cell Line (PMID 30144576)
- Metformin results in increased canonical glycolysis, in Liver, Hepatocytes, Cells, Cultured (PMID 31974165)
- [Metformin results in increased canonical glycolysis] which affects lactate biosynthetic process, in Liver, Hepatocytes, Cells, Cultured (PMID 31974165)
- Metformin inhibits the reaction [Glucose results in increased cardiac muscle cell apoptotic process], in Myocytes, Cardiac (PMID 28106847)
- Metformin inhibits the reaction [Glucose results in decreased cardiac muscle cell proliferation], in Myocytes, Cardiac (PMID 28106847)
- Metformin inhibits the reaction [Cadmium Chloride results in decreased catalase activity], in Liver (PMID 38284084)
- Metformin inhibits the reaction [[Dietary Fats co-treated with Sucrose] results in decreased catalase activity], in Kidney (PMID 39986364)
- Metformin inhibits the reaction [[[Dietary Fats co-treated with Sucrose] results in decreased catalase activity] which results in decreased activity of CAT protein], in Kidney (PMID 39986364)
- Metformin inhibits the reaction [Glucose results in increased cell death], in Heart, Myoblasts, Cell Line (PMID 30144576)
- Metformin results in increased cell death, in Insulin-Secreting Cells, Cell Line, Tumor (PMID 35199402)
- Metformin results in increased cell death, in Islets of Langerhans, Cells, Cultured (PMID 35199402)
- Metformin results in increased cell differentiation, in Bone Marrow Cells, Osteoblasts (PMID 19594306)
- Metformin inhibits the reaction [Glucose results in decreased cell growth], in Heart, Myoblasts, Cell Line (PMID 30144576)
- Metformin inhibits the reaction [Sodium Glutamate results in increased cell population proliferation], in Breast, Cell Line, Tumor (PMID 25497710)
- [Metformin inhibits the reaction [Sodium Glutamate results in increased cell population proliferation]] which results in decreased expression of BCL2 protein, in Breast, Cell Line, Tumor (PMID 25497710)
- [Metformin inhibits the reaction [Sodium Glutamate results in increased cell population proliferation]] which results in decreased phosphorylation of FOXO3 protein, in Breast, Cell Line, Tumor (PMID 25497710)
- [Metformin inhibits the reaction [Sodium Glutamate results in increased cell population proliferation]] which results in decreased phosphorylation of INSR protein, in Breast, Cell Line, Tumor (PMID 25497710)
- [Metformin inhibits the reaction [Sodium Glutamate results in increased cell population proliferation]] which results in decreased phosphorylation of MAPK1 protein, in Breast, Cell Line, Tumor (PMID 25497710)
- [Metformin inhibits the reaction [Sodium Glutamate results in increased cell population proliferation]] which results in decreased phosphorylation of MAPK3 protein, in Breast, Cell Line, Tumor (PMID 25497710)
- [Metformin inhibits the reaction [Sodium Glutamate results in increased cell population proliferation]] which results in decreased phosphorylation of RPS6KB1 protein, in Breast, Cell Line, Tumor (PMID 25497710)
- [Metformin inhibits the reaction [Sodium Glutamate results in increased cell population proliferation]] which results in increased expression of BAX protein, in Breast, Cell Line, Tumor (PMID 25497710)
- Metformin inhibits the reaction [[Sodium Glutamate results in increased cell population proliferation] which results in increased expression of BCL2 protein], in Breast, Cell Line, Tumor (PMID 25497710)
- [Metformin inhibits the reaction [Sodium Glutamate results in increased cell population proliferation]] which results in increased expression of CDKN1B mRNA, in Breast, Cell Line, Tumor (PMID 25497710)
- [Metformin inhibits the reaction [Sodium Glutamate results in increased cell population proliferation]] which results in increased expression of RB1 mRNA, in Breast, Cell Line, Tumor (PMID 25497710)
- Metformin inhibits the reaction [Blood Glucose results in increased cellular metabolic process], in Mesangial Cells (PMID 33021114)
- Metformin inhibits the reaction [Oleic Acid results in decreased cellular metabolic process], in Liver, Cell Line, Transformed (PMID 39746502)
- Metformin results in decreased cellular metabolic process, in Insulin-Secreting Cells, Cell Line, Tumor (PMID 35199402)
- Metformin results in decreased cellular metabolic process, in Islets of Langerhans, Cells, Cultured (PMID 35199402)
- Metformin inhibits the reaction [[Dietary Fats co-treated with Streptozocin] results in increased cholesterol biosynthetic process], in Serum (PMID 27270450)
- Metformin inhibits the reaction [[Dietary Fats co-treated with Fructose] results in decreased cholesterol homeostasis], in Blood (PMID 30256492)
- Metformin inhibits the reaction [[[Dietary Fats co-treated with Fructose] results in decreased cholesterol homeostasis] which results in decreased abundance of Cholesterol, HDL], in Blood (PMID 30256492)
- Metformin inhibits the reaction [[[Dietary Fats co-treated with Fructose] results in decreased cholesterol homeostasis] which results in increased abundance of Cholesterol], in Blood (PMID 30256492)
- Metformin inhibits the reaction [[[Dietary Fats co-treated with Fructose] results in decreased cholesterol homeostasis] which results in increased abundance of Cholesterol, LDL], in Blood (PMID 30256492)
- Metformin inhibits the reaction [Dietary Fats results in decreased cholesterol homeostasis], in Plasma (PMID 27551045)
- Metformin inhibits the reaction [[Dietary Fats results in decreased cholesterol homeostasis] which results in increased abundance of Cholesterol], in Plasma (PMID 27551045)
- Metformin inhibits the reaction [[[Dietary Fats co-treated with Sucrose] affects cholesterol metabolic process] which results in increased abundance of Cholesterol], in Serum (PMID 39986364)
- Metformin inhibits the reaction [[Oleic Acid affects cholesterol metabolic process] which results in increased abundance of Cholesterol], in Liver, Cell Line, Transformed (PMID 39746502)
- Metformin inhibits the reaction [[Streptozocin affects cholesterol metabolic process] which results in decreased abundance of Cholesterol, HDL], in Serum (PMID 33639173)
- Metformin inhibits the reaction [[Streptozocin affects cholesterol metabolic process] which results in increased abundance of Cholesterol], in Serum (PMID 33639173)
- Metformin inhibits the reaction [[[Streptozocin co-treated with Coconut Oil co-treated with Cholesterol] affects cholesterol metabolic process] which results in increased abundance of Cholesterol], in Plasma (PMID 31877369)
- Metformin inhibits the reaction [[Streptozocin co-treated with Dietary Fats] affects cholesterol metabolic process], in Plasma (PMID 36999408)
- Metformin inhibits the reaction [[[Streptozocin co-treated with Dietary Fats] affects cholesterol metabolic process] which results in decreased abundance of Cholesterol, HDL], in Blood (PMID 33021114)
- Metformin inhibits the reaction [[[Streptozocin co-treated with Dietary Fats] affects cholesterol metabolic process] which results in increased abundance of Cholesterol], in Blood (PMID 33021114)
- Metformin inhibits the reaction [[[Streptozocin co-treated with Dietary Fats] affects cholesterol metabolic process] which results in increased abundance of Cholesterol, LDL], in Blood (PMID 33021114)
- Metformin inhibits the reaction [Doxorubicin results in increased creatine kinase activity], in Serum (PMID 22666520, 26818447)
- Metformin inhibits the reaction [[Dietary Fats co-treated with Streptozocin] affects creatinine metabolic process], in Serum (PMID 29614383)
- Metformin inhibits the reaction [Dietary Fats results in decreased creatinine metabolic process], in Plasma (PMID 27551045)
- Metformin inhibits the reaction [[Dietary Fats results in decreased creatinine metabolic process] which results in increased abundance of Creatinine], in Plasma (PMID 27551045)
- Metformin inhibits the reaction [[Streptozocin affects creatinine metabolic process] which results in increased abundance of Creatinine], in Serum (PMID 33639173)
- Metformin inhibits the reaction [[Streptozocin co-treated with Fructose] results in decreased creatinine metabolic process], in Blood (PMID 30551545)
- Metformin inhibits the reaction [[[Streptozocin co-treated with Fructose] results in decreased creatinine metabolic process] which results in increased abundance of Creatinine], in Blood (PMID 30551545)
- Metformin inhibits the reaction [[Chlorpyrifos results in increased detection of oxidative stress] which results in increased abundance of Malondialdehyde], in Brain (PMID 35448458)
- Metformin inhibits the reaction [[Chlorpyrifos results in increased detection of oxidative stress] which results in increased abundance of Reactive Oxygen Species], in Brain (PMID 35448458)
- Metformin inhibits the reaction [[[Dietary Fats co-treated with Sucrose] results in increased detection of oxidative stress] which results in increased abundance of Lipid Peroxides], in Kidney (PMID 39986364)
- Metformin inhibits the reaction [[[Dietary Fats co-treated with Sucrose] results in increased detection of oxidative stress] which results in increased abundance of Malondialdehyde], in Kidney (PMID 39986364)
- Metformin inhibits the reaction [[[Dietary Fats co-treated with Sucrose] results in increased detection of oxidative stress] which results in increased abundance of Thiobarbituric Acid Reactive Substances], in Kidney (PMID 39986364)
- Metformin inhibits the reaction [[Streptozocin results in increased detection of oxidative stress] which results in increased abundance of Malondialdehyde], in Kidney (PMID 38602238)
- Metformin inhibits the reaction [[Streptozocin co-treated with Dietary Fats] results in decreased dopamine biosynthetic process], in Brain (PMID 27566243)
- Metformin inhibits the reaction [Streptozocin affects eating behavior] (PMID 35072544)
- Metformin inhibits the reaction [Dehydroepiandrosterone affects estrous cycle] (PMID 27634381)
- Metformin inhibits the reaction [Letrozole results in decreased estrous cycle], in Genitalia, Female (PMID 32298659)
- [Niclosamide affects excretion] which results in decreased abundance of Metformin, in Urine (PMID 38280639)
- Metformin inhibits the reaction [[[Dietary Fats co-treated with Sucrose] affects fatty acid metabolic process] which results in increased abundance of Fatty Acids, Nonesterified], in Serum (PMID 39986364)
- Metformin inhibits the reaction [[[Dietary Fats co-treated with Sucrose] affects fatty acid metabolic process] which results in increased abundance of Fatty Acids, Nonesterified], in Liver (PMID 39746502)
- Metformin inhibits the reaction [[Dietary Fats co-treated with Sucrose] results in increased fatty acid synthase activity], in Liver (PMID 39746502)
- Metformin inhibits the reaction [[[Dietary Fats co-treated with Sucrose] results in increased fatty acid synthase activity] which results in increased expression of and results in increased activity of FASN protein], in Liver (PMID 39746502)
- [Metformin affects mitotic cell cycle process] which results in increased G0 to G1 transition, in Insulin-Secreting Cells, Cell Line, Tumor (PMID 35199402)
- [Metformin affects mitotic cell cycle process] which results in increased G2/M transition of mitotic cell cycle, in Insulin-Secreting Cells, Cell Line, Tumor (PMID 35199402)
- Metformin analog results in increased gluconeogenesis, in Hepatocytes, Cells, Cultured (PMID 22492524)
- Metformin analog inhibits the reaction [Cyclic AMP results in increased glucose-6-phosphatase activity], in Liver, Cell Line, Tumor (PMID 22492524)
- Metformin inhibits the reaction [Cadmium Chloride results in increased glucose-6-phosphatase activity], in Blood, Serum (PMID 38284084)
- Metformin inhibits the reaction [[[Fructose co-treated with Streptozocin] results in increased regulation of glucose-6-phosphatase activity] which results in increased glucose-6-phosphatase activity], in Testis (PMID 33823243)
- Metformin inhibits the reaction [Cadmium Chloride results in decreased glucose-6-phosphate dehydrogenase activity], in Blood, Serum (PMID 38284084)
- Metformin inhibits the reaction [Dihydroxyacetone results in increased glucose 6-phosphate metabolic process], in Liver, Hepatocytes, Cells, Cultured (PMID 31974165)
- Metformin inhibits the reaction [[Dihydroxyacetone results in increased glucose 6-phosphate metabolic process] which results in increased abundance of Glucose-6-Phosphate], in Liver, Hepatocytes, Cells, Cultured (PMID 31974165)
- Metformin inhibits the reaction [[Glucose co-treated with S 4048] results in increased glucose 6-phosphate metabolic process], in Liver, Hepatocytes, Cells, Cultured (PMID 31974165)
- Metformin inhibits the reaction [[[Glucose co-treated with S 4048] results in increased glucose 6-phosphate metabolic process] which results in increased abundance of Glucose-6-Phosphate], in Liver, Hepatocytes, Cells, Cultured (PMID 31974165)
- Metformin inhibits the reaction [Glucose results in increased glucose 6-phosphate metabolic process], in Liver, Hepatocytes, Cells, Cultured (PMID 31974165)
- Metformin inhibits the reaction [[Glucose results in increased glucose 6-phosphate metabolic process] which results in increased abundance of Glucose-6-Phosphate], in Liver, Hepatocytes, Cells, Cultured (PMID 31974165)
- Metformin inhibits the reaction [Xylitol results in increased glucose 6-phosphate metabolic process], in Liver, Hepatocytes, Cells, Cultured (PMID 31974165)
- Metformin inhibits the reaction [[Xylitol results in increased glucose 6-phosphate metabolic process] which results in increased abundance of Glucose-6-Phosphate], in Liver, Hepatocytes, Cells, Cultured (PMID 31974165)
- Metformin results in increased glucose 6-phosphate metabolic process, in Liver, Hepatocytes, Cells, Cultured (PMID 31974165)
- [Metformin results in increased glucose 6-phosphate metabolic process] which results in increased abundance of Glucose-6-Phosphate, in Liver, Hepatocytes, Cells, Cultured (PMID 31974165)
- dapagliflozin promotes the reaction [Metformin inhibits the reaction [[Streptozocin co-treated with Fructose] results in decreased glucose homeostasis]], in Blood (PMID 30551545)
- dapagliflozin promotes the reaction [Metformin inhibits the reaction [[[Streptozocin co-treated with Fructose] results in decreased glucose homeostasis] which results in increased abundance of Blood Glucose]], in Blood (PMID 30551545)
- Metformin inhibits the reaction [Cadmium Chloride affects glucose homeostasis], in Blood, Serum (PMID 38284084)
- Metformin inhibits the reaction [[Dietary Fats co-treated with Fructose] results in decreased glucose homeostasis], in Blood (PMID 30256492)
- Metformin inhibits the reaction [[[Dietary Fats co-treated with Fructose] results in decreased glucose homeostasis] which results in increased abundance of Blood Glucose], in Blood (PMID 30256492)
- Metformin inhibits the reaction [Dietary Fats results in decreased glucose homeostasis], in Plasma (PMID 27551045)
- Metformin inhibits the reaction [[Dietary Fats results in decreased glucose homeostasis] which results in increased abundance of Blood Glucose], in Plasma (PMID 27551045)
- Metformin inhibits the reaction [Letrozole results in decreased glucose homeostasis], in Serum (PMID 32298659)
- Metformin inhibits the reaction [[Letrozole results in decreased glucose homeostasis] which results in increased abundance of Blood Glucose], in Serum (PMID 32298659)
- Metformin inhibits the reaction [[Streptozocin co-treated with Fructose] results in decreased glucose homeostasis], in Blood (PMID 30551545)
- Metformin inhibits the reaction [[[Streptozocin co-treated with Fructose] results in decreased glucose homeostasis] which results in increased abundance of Blood Glucose], in Blood (PMID 30551545)
- Metformin affects the reaction [[Streptozocin co-treated with Dietary Fats] affects glucose metabolic process], in Blood (PMID 27566243)
- Metformin inhibits the reaction [[Dihydroxyacetone co-treated with S 4048] results in increased glucose metabolic process], in Liver, Hepatocytes, Cells, Cultured (PMID 31974165)
- Metformin inhibits the reaction [[[Dihydroxyacetone co-treated with S 4048] results in increased glucose metabolic process] which results in increased abundance of Glucose], in Liver, Hepatocytes, Cells, Cultured (PMID 31974165)
- Metformin inhibits the reaction [[[Dihydroxyacetone co-treated with S 4048] results in increased glucose metabolic process] which results in increased abundance of Glucose-6-Phosphate], in Liver, Hepatocytes, Cells, Cultured (PMID 31974165)
- [Metformin co-treated with Arsenic Trioxide] results in increased glutathione biosynthetic process, in Liver, Mitochondria (PMID 30385301)
- Metformin inhibits the reaction [Glucose results in decreased glutathione biosynthetic process], in Heart, Myoblasts, Cell Line (PMID 30144576)
- Metformin inhibits the reaction [[Streptozocin co-treated with Dietary Fats] results in decreased glutathione biosynthetic process], in Liver (PMID 24001619)
- Metformin inhibits the reaction [[Streptozocin co-treated with Dietary Fats] results in decreased glutathione biosynthetic process], in Heart (PMID 24001619)
- Metformin inhibits the reaction [Streptozocin results in decreased glutathione biosynthetic process], in Kidney (PMID 24717679)
- Metformin inhibits the reaction [Streptozocin results in decreased glutathione biosynthetic process], in Lens, Crystalline (PMID 30958922)
- Metformin affects glutathione metabolic process, in Insulin-Secreting Cells, Cell Line, Tumor (PMID 35199402)
- [Metformin affects glutathione metabolic process] which affects the abundance of Glutathione, in Insulin-Secreting Cells, Cell Line, Tumor (PMID 35199402)
- Metformin inhibits the reaction [[Doxorubicin affects glutathione metabolic process] which results in decreased abundance of Glutathione], in Heart (PMID 26818447)
- Metformin inhibits the reaction [[Fructose co-treated with Streptozocin] results in increased glutathione metabolic process], in Testis (PMID 33823243)
- Metformin inhibits the reaction [[[Fructose co-treated with Streptozocin] results in increased glutathione metabolic process] which results in decreased abundance of Glutathione], in Testis (PMID 33823243)
- Metformin inhibits the reaction [[Streptozocin affects glutathione metabolic process] which results in decreased abundance of Glutathione], in Kidney (PMID 33639173)
- Metformin inhibits the reaction [[Streptozocin affects glutathione metabolic process] which results in decreased abundance of Glutathione], in Brain (PMID 35414346)
- Metformin inhibits the reaction [[Streptozocin co-treated with Fructose] results in increased glutathione metabolic process], in Kidney (PMID 30551545)
- Metformin inhibits the reaction [[[Streptozocin co-treated with Fructose] results in increased glutathione metabolic process] which results in decreased abundance of Glutathione], in Kidney (PMID 30551545)
- Metformin inhibits the reaction [Cadmium Chloride results in decreased glutathione peroxidase activity], in Liver (PMID 38284084)
- Metformin inhibits the reaction [[Dietary Fats co-treated with Sucrose] results in decreased glutathione peroxidase activity], in Kidney (PMID 39986364)
- Metformin inhibits the reaction [Methamphetamine results in decreased glutathione peroxidase activity], in Hippocampus (PMID 30742852)
- Metformin inhibits the reaction [[Streptozocin co-treated with Dietary Fats] results in decreased glutathione peroxidase activity], in Heart (PMID 24001619)
- Metformin inhibits the reaction [[Streptozocin co-treated with Dietary Fats] results in decreased glutathione peroxidase activity], in Liver (PMID 24001619)
- Metformin inhibits the reaction [Streptozocin results in decreased glutathione peroxidase activity], in Lens, Crystalline (PMID 30958922)
- Metformin inhibits the reaction [Streptozocin results in decreased glutathione peroxidase activity], in Kidney (PMID 33639173)
- Metformin inhibits the reaction [Streptozocin results in decreased glutathione peroxidase activity], in Brain (PMID 35414346)
- Metformin inhibits the reaction [[Dietary Fats co-treated with Sucrose] results in decreased glutathione transferase activity], in Kidney (PMID 39986364)
- Metformin inhibits the reaction [Streptozocin results in decreased glutathione transferase activity], in Kidney (PMID 38602238)
- Metformin promotes the reaction [[Glucose co-treated with S 4048] results in increased glyceraldehyde-3-phosphate metabolic process], in Liver, Hepatocytes, Cells, Cultured (PMID 31974165)
- Metformin promotes the reaction [[[Glucose co-treated with S 4048] results in increased glyceraldehyde-3-phosphate metabolic process] which results in increased abundance of Glyceraldehyde 3-Phosphate metabolite], in Liver, Hepatocytes, Cells, Cultured (PMID 31974165)
- Metformin inhibits the reaction [[Fructose co-treated with Streptozocin] results in increased glycogen metabolic process], in Testis (PMID 33823243)
- Metformin inhibits the reaction [[[Fructose co-treated with Streptozocin] results in increased glycogen metabolic process] which results in decreased abundance of Glycogen], in Testis (PMID 33823243)
- Metformin inhibits the reaction [[[Streptozocin co-treated with Coconut Oil co-treated with Cholesterol] affects glycogen metabolic process] which results in decreased abundance of Glycogen], in Liver (PMID 31877369)
- Metformin inhibits the reaction [[[Fructose co-treated with Streptozocin] results in increased positive regulation of transferase activity] which results in increased glycogen phosphorylase activity], in Testis (PMID 33823243)
- Metformin results in increased glycolytic process through fructose-6-phosphate, in Liver, Hepatocytes, Cells, Cultured (PMID 31974165)
- Metformin affects glycolytic process through glucose-6-phosphate, in Liver, Hepatocytes, Cells, Cultured (PMID 31974165)
- Metformin inhibits the reaction [Cadmium Chloride results in increased hexokinase activity], in Blood, Serum (PMID 38284084)
- Metformin promotes the reaction [[Dietary Fats co-treated with Streptozocin] inhibits the reaction [Ovalbumin results in increased histamine secretion]], in Lung (PMID 36547818)
- Metformin inhibits the reaction [[Dietary Fats co-treated with Streptozocin] results in increased histone deacetylase activity], in Liver (PMID 27270450)
- Metformin inhibits the reaction [[Dietary Fats co-treated with Streptozocin] results in decreased histone H3 acetylation], in Liver (PMID 27270450)
- Metformin inhibits the reaction [[Streptozocin co-treated with Coconut Oil co-treated with Cholesterol] results in increased inflammatory response], in Liver (PMID 31877369)
- Metformin inhibits the reaction [[Streptozocin co-treated with Dietary Fats] results in increased inflammatory response], in Liver (PMID 36999408)
- Metformin inhibits the reaction [Doxorubicin results in increased lactate dehydrogenase activity], in Serum (PMID 22666520, 26818447)
- Metformin inhibits the reaction [[Dietary Fats co-treated with Sucrose] results in increased L-alanine:2-oxoglutarate aminotransferase activity], in Serum (PMID 39746502)
- Metformin inhibits the reaction [Fructose affects L-ascorbic acid metabolic process], in Liver (PMID 22627169)
- Metformin inhibits the reaction [[Fructose affects L-ascorbic acid metabolic process] which results in decreased abundance of Ascorbic Acid], in Liver (PMID 22627169)
- Metformin inhibits the reaction [[Dietary Fats co-treated with Streptozocin] results in increased L-aspartate:2-oxoglutarate aminotransferase activity], in Serum (PMID 29614383)
- Metformin inhibits the reaction [[Dietary Fats co-treated with Sucrose] results in increased L-aspartate:2-oxoglutarate aminotransferase activity], in Serum (PMID 39746502)
- Metformin affects the reaction [[Dietary Fats co-treated with Streptozocin] affects the reaction [Ovalbumin results in increased leukocyte migration involved in inflammatory response]], in Lung (PMID 36547818)
- Metformin inhibits the reaction [[Dietary Fats co-treated with Sucrose] results in increased leukocyte migration involved in inflammatory response], in Liver (PMID 39746502)
